MNXR145494: Malonyl-ACP transferase

Reaction: acetate (MNXM26) + carboxyacetyl-[acyl-carrier protein] (MNXM731937) = Acetyl-[pcp] (MNXM727672) + Malonate (MNXM730882)
Not balanced or not checked.
Compounds:
- acetate (MNXM26; chebi:30089), C2H3O2, charge -1, SMILES CC(=O)[O-]
- carboxyacetyl-[acyl-carrier protein] (MNXM731937; chebi:17330), C3H3O3S*, charge 0, SMILES [*]SC(=O)CC(=O)O
- Acetyl-[pcp] (MNXM727672; chebi:2410), C2H3OS*, charge 0, SMILES [*]SC(C)=O
- Malonate (MNXM730882; biggM:malon)
EC numbers: 2.3.1.187 (acetyl-S-ACP:malonate ACP transferase)

The same reaction in each source database:
- BiGG MACPT (Malonyl-ACP transferase): Acetate + Malonyl-[acyl-carrier protein] = Acetyl-ACP + Malonate
